PRAC2 (Homo sapiens): relations recorded in Comparative Toxicogenomics Database

PRAC2 is affected by Arsenic [PMID 24525453]; aflatoxin B1 [PMID 27153756]; benzo[a]pyrene [PMID 27901495]; entinostat [PMID 27188386].